Organism: Escherichia coli str. K-12 substr. MG1655
Source: Abasy Atlas
Method: natural decomposition of the regulatory network into locally independent modules

Genes:
- argA: ArgA
- argB: acetylglutamate kinase monomer
- argC: N-acetylglutamylphosphate reductase
- argE: ArgE
- argF: ArgF
- argG: ArgG
- argH: argininosuccinate lyase
- argI: ArgI
- argR: ArgR
- artI: periplasmic binding protein ArtI
- artJ: L-arginine ABC transporter - periplasmic binding protein
- artM: L-arginine ABC transporter - membrane subunit
- artP: L-arginine ABC transporter - ATP binding subunit
- artQ: L-arginine ABC transporter - membrane subunit
- b3171
- infB: protein chain initiation factor IF2
- lysO
- nusA: transcription termination/antitermination L factor
- pnp: polynucleotide phosphorylase monomer
- rbfA: 30S ribosome binding factor
- rimP: ribosome maturation protein
- rpsO: 30S ribosomal subunit protein S15
- truB: tRNA pseudouridine 55 synthase

Regulatory module: Module M56.35: urea cycle
Enriched processes: urea cycle (GO:0000050, q = 1.8e-04); arginine biosynthetic process (GO:0006526, q = 1.9e-12); amino acid transport (GO:0006865, q = 1.5e-02); primary metabolic process (GO:0044238, q = 6.4e-03); L-arginine import into cell (GO:1902765, q = 1.3e-03)
